Organism: Mycoplasma capricolum subsp. capricolum (strain California kid / ATCC 27343 / NCTC 10154)

Sub-pathway: UDP from UMP (UMPK route)
Step 1 of 1: Uridylate kinase, gene pyrH (MCAP_0374), UniProt Q2SSA5, EC 2.7.4.22
  UMP + ATP = UDP + ADP [RHEA:24400]
  Regulation: Inhibited by UTP.
  Location: Cytoplasm
  Function: Catalyzes the reversible phosphorylation of UMP to UDP.
  Evidence for the pathway: by sequence model

Sub-pathway: CTP from UDP
Step 2 of 2: CTP synthase, gene pyrG (MCAP_0133), UniProt Q48965, EC 6.3.4.2
  UTP + L-glutamine + ATP + H2O = CTP + L-glutamate + ADP + phosphate + 2 H(+) [RHEA:26426]
  L-glutamine + H2O = L-glutamate + NH4(+) [RHEA:15889]
  UTP + NH4(+) + ATP = CTP + ADP + phosphate + 2 H(+) [RHEA:16597]
  Regulation: Allosterically activated by GTP, when glutamine is the substrate; GTP has no effect on the reaction when ammonia is the substrate. The allosteric effector GTP functions by stabilizing the protein conformation that binds the tetrahedral intermediate(s) formed during glutamine hydrolysis. Inhibited by the product CTP, via allosteric rather than competitive inhibition.
  Evidence for the pathway: by sequence model

Pathway: CTP biosynthesis via de novo pathway (pyrimidine metabolism) in Mycoplasma capricolum subsp. capricolum (strain California kid / ATCC 27343 / NCTC 10154).
